Organism: Saccharomyces cerevisiae (strain ATCC 204508 / S288c) (Baker's yeast)

Sub-pathway: L-ornithine and urea from L-arginine
Step 1 of 1: Arginase, gene CAR1 (YPL111W), UniProt P00812, EC 3.5.3.1
  L-arginine + H2O = urea + L-ornithine [RHEA:20569]
  Cofactors: Mn(2+)
  Regulation: Allosterically activated by L-arginine.
  Evidence for the pathway: by similarity

Pathway: urea cycle (nitrogen metabolism) in Saccharomyces cerevisiae (strain ATCC 204508 / S288c) (Baker's yeast).
